One subsystem of Ankrah2021 - Genome scale metabolic model of Drosophila gut microbe Lactobacillus plantarum (BioModels MODEL2002040006), a genome-scale metabolic model of Lactiplantibacillus plantarum: 1 reaction and 1 gene.

1. D-alanine-D-alanine ligase (reversible), EC 6.3.2.4
   2 D-Alanine + ATP <-> ADP + D-Alanyl-D-alanine + H+ + Phosphate  (cytoplasm)
   Genes: LpDm1_0500

Subsystem: Cell Envelope Biosynthesis